Organism: Escherichia coli K-12 MG1655
Source: ECMDB

Reactions of these enzymes among the pathway's metabolites
1. 2 Acetyl-CoA <=> Acetoacetyl-CoA + Coenzyme A (R00238; PMID 21988831); enzyme: Acetyl-CoA acetyltransferase (atoB), Probable acetyl-CoA acetyltransferase (yqeF)
2. L-Lysine => Cadaverine + Carbon dioxide (PMID 22102590); enzyme: Lysine decarboxylase, constitutive (ldcC)
3. L-Lysine => Cadaverine (PW_R002535); enzyme: Lysine decarboxylase, inducible (cadA)
4. 2-(1,2-Epoxy-1,2-dihydrophenyl)acetyl-CoA <=> 2-Oxepin-2(3H)-ylideneacetyl-CoA; enzyme: Probable enoyl-CoA hydratase paaG (paaG)

Proteins
2-oxoglutarate dehydrogenase E1 component (sucA, b0726, P0AFG3); Acetate CoA-transferase subunit alpha (atoD, b2221, P76458); Acetate CoA-transferase subunit beta (atoA, b2222, P76459); Acetyl-CoA acetyltransferase (atoB, b2224, P76461); Dihydrolipoyllysine-residue succinyltransferase component of 2-oxoglutarate dehydrogenase complex (sucB, b0727, P0AFG6); Fatty acid oxidation complex subunit alpha (fadB, b3846, P21177); Fatty acid oxidation complex subunit alpha_ (fadJ, b2341, P77399); Lysine decarboxylase, constitutive (ldcC, b0186, P52095); Lysine decarboxylase, inducible (cadA, b4131, P0A9H3); Probable acetyl-CoA acetyltransferase (yqeF, b2844, Q46939); Probable enoyl-CoA hydratase paaF (paaF, b1393, P76082); Probable enoyl-CoA hydratase paaG (paaG, b1394, P77467)

Metabolites
2-(1,2-Epoxy-1,2-dihydrophenyl)acetyl-CoA; 2-Oxepin-2(3H)-ylideneacetyl-CoA; Acetic acid; Acetoacetyl-CoA; Acetyl-CoA; Aminoadipic acid; Cadaverine; Carbon dioxide; Carnitine; Coenzyme A; Crotonoyl-CoA; Enzyme N6-(dihydrolipoyl)lysine; Glutaryl-CoA; Glycine; L-Lysine; Oxoadipic acid; Succinyl-CoA; Water; alpha-Ketoglutarate; trans-2,3-Dehydroacyl-CoA

Pathway: Lysine degradation (ec00310)